iEC1344_C: Selenoamino acid metabolism
Organism: Escherichia coli C
1 reaction and 1 gene.
The model file names no subsystems; reactions are grouped by the subsystem or pathway that their identifiers have in BiGG, VMH, KEGG or MetaCyc, so a group may be only a fragment of its pathway.

1. Selenophosphate synthase (SELNPS), EC 2.7.9.3
   ATP + H2O + Selenide → AMP + Phosphate + Selenophosphate  (cytosol)
   Genes: SelD
   Rhea 18740, 18739; KEGG R03595; MetaNetX MNXR104322